Text mining of the figure suggests these Homo sapiens genes: CD36, BMP4, MYD88, MIR126, PPARA, MTOR, BAX, HMGCR, FAS, LOX

Caption: Schematic diagram of molecular mechanism underlying paeonol protects against atherogenesis. Paeonol-induced ROS elimination is associated with inhibition of NOX/ROS pathway. Paeonol mainly suppresses the MAPKs and NF-κB cascade to weaken inflammatory responses and EC apoptosis. In addition, paeonol activates PPAR-α/CPT-1 pathway and represses SREBP-1c signaling to accelerate TG catabolism and block TG synthesis, respectively. Then, paeonol weakens foam cell formation by increasing level of reverse transport axis LXRα/ABCA1 and reducing activities of JNK signaling involved in CD36 production. Moreover, paeonol mediates autophagic factors and cell cycle-related single molecules to block the VSMC proliferation via the AMPK/mTOR pathway. TLR4: Toll-like receptor 4; MyD88: myeloid differentiation primary response protein 88; AMPKα: AMP-activated protein kinase α; HMGCR: 3-hydroxy-3-methylglutaryl-coenzyme A reductase; BMP4: bone morphogenic protein 4; PPARδ: peroxisome proliferator-activated receptor δ; eNOS: endothelial nitric oxide synthase; NOX: NADPH oxidase; Sirt1: sirtuin 1; LOX-1: lectin-like low-density lipoprotein receptor-1; JNK: c-jun N-terminal kinase; NF-κB: nuclear factor kappa B; PI3K: phosphatidylinositol 3-kinbase; MAPKs: mitogen-activated protein kinases; LPS: lipopolysaccharides; CPT-1: carnitine palmitoyltransferase I; FAS: fatty acid synthetase; ACCα: acetyl CoA carboxylase α; SREBP-1c: sterol regulatory element-binding protein 1c; MKK: mitogen-activated protein kinase kinase; ABCA1: ATP-binding cassette transporter A1; LXRα: liver X receptor α; PDGF: platelet-derived growth factor; ERK1/2: extracellular signal-regulated kinase 1/2; mTOR: mammalian target of rapamycin; LC3II: microtubule-associated protein 1 light chain 3 II; LDLR: low-density lipoprotein receptor; CYP7A1: cholesterol 7 alpha-hydroxylase.
Paper: Beneficial Effects Exerted by Paeonol in the Management of Atherosclerosis. Li Lu, et al. Oxid Med Cell Longev. 2018;2018:1098617. PMC6247470, Figure 3
Pathway figure: Paeonol protects against atherogenesis
